MNXR188421: Alpha-Amylase

Reaction: alpha-maltotriose + D-glucose = alpha-maltotetraose + H2O
Mass and charge balanced.

The same reaction in each source database:
- BiGG HMR_8579 (Alpha-Amylase): D-Glucose + Maltotriose C18H32O16 = H2O H2O + Maltotetraose
- BiGG MLTG2 (Maltodextrin glucosidase (maltotetraose)): D-Glucose + Maltotriose C18H32O16 = H2O H2O + Maltotetraose
- BiGG RE0915E (Alpha-Amylase): D-Glucose + Maltotriose C18H32O16 = H2O H2O + Maltotetraose
- MetaCyc MALTET-RXN: maltotetraose + H2O = maltotriose + D-glucopyranose
- ModelSEED rxn08933 (Maltodextrin glucosidase (maltotetraose); MLTG2): H2O + Maltotetraose = D-Glucose + Amylotriose
- VMH HMR_8579: Water + Maltotetraose => D-glucose + maltotriose
- VMH MLTG2: Water + Maltotetraose => D-glucose + maltotriose
- VMH RE0915E: Water + Maltotetraose => D-glucose + maltotriose
